Pathway figure: Penoxsulam’s Effect on Chlorophyll Synthesis and the Metabolism of Foxtail Millet
Paper: Mechanism of Penoxsulam’s Effect on Chlorophyll Synthesis and the Metabolism of Foxtail Millet. Tingting Chen, et al. Plants (Basel). 2025 Apr;14(8). PMC12030371, F2
Candidate Homo sapiens genes, from OCR of the figure and alias matching: CHRDL1, KLHDC8B, SUCO, CBR1, CNR1, TNFSF14, POR, VDAC2, HCA1, CXADR, ENO1

Caption: The plant tetrapyrrole synthesis pathway with key enzymes [35]
